EC 2.7.1.64: inositol 3-kinase (BRENDA)
Reaction: ATP + myo-inositol = ADP + 1D-myo-inositol 3-phosphate
Class: Transferases > Transferring phosphorus-containing groups > Phosphotransferases with an alcohol group as acceptor
Synonyms: inositol 1-kinase, kinase, inositol 1- (phosphorylating), MIK, myo-inositol 3-kinase, myo-inositol kinase, myoinositol kinase
KEGG pathways: Biosynthesis of secondary metabolites; Inositol phosphate metabolism
MetaCyc pathways: 1D-myo-inositol hexakisphosphate biosynthesis III (Spirodela polyrrhiza); 1D-myo-inositol hexakisphosphate biosynthesis IV (Dictyostelium)

English, P.D.; Dietz, M.; Albersheim, P. Myoinositol kinase: partial purification and identification of product (1966), Science, 151, 198-199.
Organisms: Spinacia oleracea, Triticum aestivum, Vigna radiata var. radiata
Protein: spinach [Spinacia oleracea]; wheat [Triticum aestivum]
Substrates and products: ATP + myo-inositol -> ADP + myo-inositol 1-phosphate [Vigna radiata var. radiata, Triticum aestivum, Spinacia oleracea]
Source tissue: germ [Triticum aestivum]; leaf [Spinacia oleracea]
Purification: ammonium sulfate, density-gradient centrifugation, partial purification [Vigna radiata var. radiata]; ammonium sulfate, partial purification [Triticum aestivum, Spinacia oleracea]

Molinari, E.; Hoffmann-Ostenhof, O. Studies on the biosynthesis of cyclitols. XXI. An enzyme system capable of phosphorylating myo-inositol to phytic acid (1968), Hoppe-Seyler's Z. Physiol. Chem., 349, 1797-1799.
Organisms: Lemna gibba
Natural substrates and products: ATP + myo-inositol -> ADP + myo-inositol 1-phosphate (biosynthesis of phytic acid)
Substrates and products: ATP + myo-inositol -> ADP + myo-inositol 1-phosphate
Source tissue: cell culture

Loewus, M.W.; Sasaki, K.; Leavitt, A.L.; Munsell, L.; Sherman, W.R.; Loewus, F.A. Enantiomeric form of myo-inositol-1-phosphate produced by myo-inositol-1-phosphate synthase and myo-inositol kinase in higher plants (1982), Plant Physiol., 70, 1661-1663.
Organisms: Triticum aestivum
Protein: wheat
Substrates and products: ATP + myo-inositol -> ADP + myo-inositol 1-phosphate; ATP + myo-inositol -> ADP + 1L-myo-inositol 1-phosphate
Metals and ions: Mg2+ (required for activity)
Source tissue: germ

Dietz, M.; Albersheim, P. The enzymic phosphorylation of myo-inositol (1965), Biochem. Biophys. Res. Commun., 19, 598-603.
Organisms: Acer pseudoplatanus, Bos taurus, Escherichia coli, Vigna radiata var. radiata
Substrates and products: ATP + myo-inositol -> ADP + myo-inositol 1-phosphate [Vigna radiata var. radiata, Escherichia coli, Bos taurus, Acer pseudoplatanus]; CTP + myo-inositol -> CDP + myo-inositol 1-phosphate (weak activity) [Vigna radiata var. radiata, Escherichia coli, Bos taurus, Acer pseudoplatanus]; GTP + myo-inositol -> GDP + myo-inositol 1-phosphate (no actiity with TTP) [Vigna radiata var. radiata, Escherichia coli, Bos taurus, Acer pseudoplatanus]; UTP + myo-inositol -> UDP + myo-inositol 1-phosphate [Vigna radiata var. radiata, Escherichia coli, Bos taurus, Acer pseudoplatanus]
Source tissue: cell culture [Acer pseudoplatanus]; liver [Bos taurus]; seed [Vigna radiata var. radiata]
pH optimum: 7.8 [Vigna radiata var. radiata, Escherichia coli, Bos taurus, Acer pseudoplatanus]
pH range: 6.7-8.7 (approx. 25% of maximal activity at pH 6.7, approx. 75% of maximal activity at pH 8.7) [Vigna radiata var. radiata]

Shi, J.; Wang, H.; Hazebroek, J.; Ertl, D.S.; Harp, T. The maize low-phytic acid 3 encodes a myo-inositol kinase that plays a role in phytic acid biosynthesis in developing seeds (2005), Plant J., 42, 708-719.
Organisms: Zea mays
Substrates and products: ATP + 1D-myo-inositol -> ADP + 1D-myo-inositol 1-phosphate
KM: 0.036 mM for ATP (in 20 mM HEPES (pH 7.2), 6 mM MgCl2, 10 mM LiCl, 1 mM dithiothreitol, at 30°C); 0.0531 mM for 1D-myo-inositol (in 20 mM HEPES (pH 7.2), 6 mM MgCl2, 10 mM LiCl, 1 mM dithiothreitol, at 30°C)
Source tissue: embryo; seed
Cloning: expressed in Escherichia coli
Names used: MIK; myo-inositol kinase

Nagata, R.; Fujihashi, M.; Sato, T.; Atomi, H.; Miki, K. Crystal structure and product analysis of an archaeal myo-inositol kinase reveal substrate recognition mode and 3-OH phosphorylation (2015), Biochemistry, 54, 3494-3503.
Organisms: Thermococcus kodakarensis
Protein: TK2285 (Q5JDA3)
Natural substrates and products: ATP + myo-inositol -> ADP + 1D-myo-inositol 3-phosphate
Crystal structure: complexed with an ATP analogue and myo-inositol, hanging drop vapor diffusion method, using
Names used: MI3K; myo-inositol 3-kinase; myo-inositol kinase; TK2285 protein

Sato, T.; Fujihashi, M.; Miyamoto, Y.; Kuwata, K.; Kusaka, E.; Fujita, H.; Miki, K.; Atomi, H. An uncharacterized member of the ribokinase family in Thermococcus kodakarensis exhibits myo-inositol kinase activity (2013), J. Biol. Chem., 288, 20856-20867.
Organisms: Thermococcus kodakarensis
Protein: TK2285 (Q5JDA3)
Natural substrates and products: ATP + myo-inositol -> ADP + 1D-myo-inositol 3-phosphate
Substrates and products: ATP + D-allose -> ?; ATP + D-lyxose -> ?; ATP + D-ribose -> ?; ATP + D-tagatose -> ?; ATP + D-talose -> ?; ATP + D-xylose -> ?; ATP + D-xylulose -> ?; no activity with glycerol, DL-threitol, L-iditol, dulcitol, volemitol, D-lactitol monohydrate, maltitol, D-glucosamine, N-acetyl-D-glucosamine, maltose and lactose, D-erythrose, D-threose, D-erythrulose, L-arabinose, L-fructose, L-glucose, D-ribulose, D-galactose, fructose 1-phosphate, fructose 6-phosphate, glucose 1-phosphate, glucose 6-phosphate, ribose 1-phosphate, ribose 5-phosphate, tagatose 6-phosphate, adenosine, uridine, guanosine, cytidine, thymidine, and inosine
Metals and ions: Co2+ (133% activity at 3 mM); Zn2+ (125% activity at 3 mM)
Inhibitors (-): Ca2+ (49% residual activity at 3 mM); EDTA; Mn2+ (21% residual activity at 3 mM); Ni2+ (53% residual activity at 3 mM)
KM: 0.36 mM for myo-inositol (at pH 7.5 and 85°C); 53 mM for D-tagatose (at pH 7.5 and 85°C); 171 mM for D-Lyxose (at pH 7.5 and 85°C); 418 mM for D-xylose (at pH 7.5 and 85°C); 438 mM for D-talose (at pH 7.5 and 85°C); 524 mM for D-xylulose (at pH 7.5 and 85°C); 863 mM for D-allose (at pH 7.5 and 85°C); 951 mM for D-ribose (at pH 7.5 and 85°C)
kcat: 1.5 s-1 for D-tagatose (at pH 7.5 and 85°C); 3.9 s-1 for D-Lyxose (at pH 7.5 and 85°C); 5.1 s-1 for D-ribose (at pH 7.5 and 85°C); 5.6 s-1 for D-xylose (at pH 7.5 and 85°C); 11.6 s-1 for D-xylulose (at pH 7.5 and 85°C); 13.1 s-1 for D-talose (at pH 7.5 and 85°C); 18.3 s-1 for D-allose (at pH 7.5 and 85°C); 23.2 s-1 for myo-inositol (at pH 7.5 and 85°C)
kcat/KM: 0.005 mM-1 s-1 for D-ribose (at pH 7.5 and 85°C); 0.013 mM-1 s-1 for D-xylose (at pH 7.5 and 85°C); 0.021 mM-1 s-1 for D-allose (at pH 7.5 and 85°C); 0.022 mM-1 s-1 for D-xylulose (at pH 7.5 and 85°C); 0.023 mM-1 s-1 for D-Lyxose (at pH 7.5 and 85°C); 0.028 mM-1 s-1 for D-tagatose (at pH 7.5 and 85°C); 0.03 mM-1 s-1 for D-talose (at pH 7.5 and 85°C); 64.9 mM-1 s-1 for myo-inositol (at pH 7.5 and 85°C)
Specific activity: 0.063 µmol/min/mg (with meso-erythritol as substrate, at pH 7.5 and 85°C); 0.098 µmol/min/mg (with L-arabitol as substrate, at pH 7.5 and 85°C); 0.17 µmol/min/mg (with cis-inositol as substrate, at pH 7.5 and 85°C); 0.24 µmol/min/mg (with L-chiro-inositol as substrate, at pH 7.5 and 85°C); 0.39 µmol/min/mg (with adonitol as substrate, at pH 7.5 and 85°C); 0.5 µmol/min/mg (with D-arabitol as substrate, at pH 7.5 and 85°C); 1.06 µmol/min/mg (with myo-inositol 1-phosphate as substrate, at pH 7.5 and 85°C); 1.91 µmol/min/mg (with allo-inositol as substrate, at pH 7.5 and 85°C); 17.64 µmol/min/mg (with scyllo-inositol as substrate, at pH 7.5 and 85°C); 34.92 µmol/min/mg (with D-chiro-inositol as substrate, at pH 7.5 and 85°C); 44.27 µmol/min/mg (with myo-inositol as substrate, at pH 7.5 and 85°C)
Subunits: x * 30300, calculated from amino acid sequence
Molecular weight: 30300 Da
Temperature optimum: 85 °C
Thermal stability: 65-95 °C (the enzyme is extremely thermostable with half-lives of 3 h at 95°C, 19 h at 85°C, 40 h at 75°C, and 88 h at 65°C)
Crystal structure: sitting drop vapor diffusion method, usingv 18-23% (w/v) polyethylene glycol 3350 and 0.2 M NH4I
Cloning: expressed in Escherichia coli BL21-CodonPlus (DE3)-RIL and Rosetta2(DE3)pLysS cells
Purification: Resource Q column chromatography, Resource PHE hydrophobic column chromatography, and Superdex 200 gel filtration
Names used: myo-inositol kinase; TK2285 protein

Moure, M.J.; Zhuo, Y.; Boons, G.J.; Prestegard, J.H. Perdeuterated and 13C-enriched myo-inositol for DNP assisted monitoring of enzymatic phosphorylation by inositol-3-kinase (2017), Chem. Commun. (Camb.), 53, 12398-12401 .
Organisms: Thermococcus kodakarensis
Natural substrates and products: ATP + myo-inositol -> ADP + 1D-myo-inositol 3-phosphate
Names used: myo-inositol-3-kinase